isotretinoin (Homo sapiens): relations recorded in Recon X
Pathway Commons derived these pairs by rule from the database's reactions. Any PMIDs belong to those reactions, and may not test the pair.

isotretinoin is produced from 13-cis-retinal [PMID 10559215, 11007799, 11606944]; all-trans-retinoate [PMID 1503811, 9647871, 9677409, 9806904].
isotretinoin is used to produce 1-O-all-trans-retinoyl-beta-glucuronic acid [PMID 1503811, 10702251, 14704335]; 13-cis-retinal [PMID 10559215, 11007799, 11606944]; 4-Oxo-13-cis-retinoate [PMID 10823918, 12091498]; UDP(3-) [PMID 1503811, 10702251, 14704335]; all-trans-retinoate [PMID 1503811, 9647871, 9677409, 9806904].
isotretinoin reacts with UDP-alpha-D-glucuronate(3-) [PMID 1503811, 10702251, 14704335].